EC 3.6.1.n2: L-cysteinyl-tRNA(Pro)

Other names: Cys-tRNA(Pro) deacylase
Class: Hydrolases (EC 3.-.-.-) > Acting on acid anhydrides (EC 3.6.-.-) > In phosphorus-containing anhydrides (EC 3.6.1.-)
Reaction catalysed:
- L-cysteinyl-tRNA(Pro) + H2O = tRNA(Pro) + L-cysteine + H(+)
Rhea reactions: L-cysteinyl-tRNA(Pro) + H2O = tRNA(Pro) + L-cysteine + H(+) (RHEA:25351)
Comments:
- The enzyme from Escherichia coli also catalyzes the reaction of EC 3.6.1.n3.
